(2Z,6Z,10Z)-tetraprenyl diphosphate (cpd33517) in ModelSEED biochemistry

formula C20H34O7P2, charge -2, mass 447.424; SMILES CC(C)=CCC/C(C)=C\CC/C(C)=C\CC/C(C)=C\COP(=O)([O-])OP(=O)([O-])O; InChIKey OINNEUNVOZHBOX-XBQSVVNOSA-L

Synonyms: (2Z,6Z,10Z)-tetraprenyl diphosphate(3-); NNPP; nerylneryl diphosphate; nerylneryl pyrophosphate; nerylneryl pyrophosphate(3-)

MetaCyc CPD-20218; ChEBI 139032

Formed in:
- 3 Isopentenyldiphosphate + DMAPP => 3 PPi + (2Z,6Z,10Z)-tetraprenyl diphosphate (rxn44643, EC 2.5.1.142)
- Isopentenyldiphosphate + (2Z,6Z)-Farnesyl diphosphate => PPi + (2Z,6Z,10Z)-tetraprenyl diphosphate (rxn55719)